Complete synthetic pathway towards complex [Eu(Tris-BIQ]
New 1,3-Disubstituted Benzo[h]Isoquinoline Cyclen-Based Ligand Platform: Synthesis, Eu3+ Multiphoton Sensitization and Imaging Applications. Sebastiano Di Pietro, et al. Molecules. 2021 Jan;26(1):58. PMC7795479, S2

Complete synthetic pathway towards complex [Eu(Tris-B[h]IQ].
